Smallbone2013 - Yeast metabolic model with linlog rate law (BioModels BIOMD0000000471): Reactions with no subsystem
Organism: Saccharomyces cerevisiae S288C
87 reactions.

1. 1,6-beta-glucan synthase
   UDP-D-glucose ⇌ (1->6)-beta-D-glucan + UDP  (cell)

2. growth
   1.1348 (1->3)-beta-D-glucan + 0.046 AMP + 59.276 ATP + 0.0447 CMP + 0.0036 dAMP + 0.0024 dCMP + 0.0024 dGMP + 0.0036 dTMP + 0.5185 glycogen + 0.046 GMP + 0.8079 mannan + 0.00099 riboflavin + 0.02 sulphate + 0.0234 trehalose + 0.0599 UMP + 1.1348 (1->6)-beta-D-glucan + 0.4588 Ala-tRNA(Ala) + 0.1607 Arg-tRNA(Arg) + 0.1017 Asn-tRNA(Asn) + 0.2975 Asp-tRNA(Asp) + 0.0066 Cys-tRNA(Cys) + 0.1054 Gln-tRNA(Gln) + 0.3018 Glu-tRNA(Glu) + 0.2904 Gly-tRNA(Gly) + 0.0663 His-tRNA(His) + 0.1927 Ile-tRNA(Ile) + 0.2964 Leu-tRNA(Leu) + 0.2862 Lys-tRNA(Lys) + 0.0507 Met-tRNA(Met) + 0.1339 Phe-tRNA(Phe) + 0.1647 Pro-tRNA(Pro) + 0.00039 phosphatidyl-L-serine + 0.001583 1-phosphatidyl-1D-myo-inositol + 0.1854 Ser-tRNA(Ser) + 0.1914 Thr-tRNA(Thr) + 0.0284 Trp-tRNA(Trp) + 0.102 Tyr-tRNA(Tyr) + 0.2646 Val-tRNA(Val) + 5.6e-05 14-demethyllanosterol + 0.000538625 inositol-P-ceramide D (C24) + 9.6e-05 episterol + 0.000125 ergosta-5,7,22,24(28)-tetraen-3beta-ol + 0.0056 ergosterol + 0.000812 ergosterol ester + 0.000892667 (S)-3-methyl-2-oxopentanoate + 0.000114 fecosterol + 3.2e-05 lanosterol + 0.00288 phosphatidylcholine + 0.000697 phosphatidylethanolamine + 0.000781 triglyceride + 1.5e-05 zymosterol → 59.276 ADP + 58.7 phosphate + 0.4588 tRNA(Ala) + 0.1607 tRNA(Arg) + 0.1017 tRNA(Asn) + 0.2975 tRNA(Asp) + 0.0066 tRNA(Cys) + 0.1054 tRNA(Gln) + 0.3018 tRNA(Glu) + 0.2904 tRNA(Gly) + 0.0663 tRNA(His) + 0.1927 tRNA(Ile) + 0.2964 tRNA(Leu) + 0.2862 tRNA(Lys) + 0.0507 tRNA(Met) + 0.1339 tRNA(Phe) + 0.1647 tRNA(Pro) + 0.1854 tRNA(Ser) + 0.1914 tRNA(Thr) + 0.0284 tRNA(Trp) + 0.102 tRNA(Tyr) + 0.2646 tRNA(Val)  (cell)

3. 2,5-diamino-6-ribitylamino-4(3H)-pyrimidinone 5'-phosphate deaminase
   2,5-diamino-6-(5-phosphono)ribitylamino-4(3H)-pyrimidinone ⇌ 5-amino-6-(5-phosphoribitylamino)uracil + ammonium  (cell)

4. pyrimidine phosphatase
   5-amino-6-(5-phosphoribitylamino)uracil ⇌ 5-amino-6-(D-ribitylamino)uracil + phosphate  (cell)

5. acetohydroxy acid isomeroreductase
   2-acetyllactic acid + NADPH ⇌ (R)-2,3-dihydroxy-3-methylbutanoate + NADP(+)  (cell)

6. C-22 sterol desaturase (NADP)
   ergosta-5,7,24(28)-trien-3beta-ol + NADPH + oxygen ⇌ ergosta-5,7,22,24(28)-tetraen-3beta-ol + NADP(+)  (cell)

7. C-3 sterol dehydrogenase
   NADP(+) + zymosterol intermediate 1c ⇌ CO2 + NADPH + zymosterol intermediate 2  (cell)

8. C-3 sterol keto reductase (zymosterol)
   NADPH + zymosterol intermediate 2 ⇌ NADP(+) + zymosterol  (cell)

9. C-4 methyl sterol oxidase
   4alpha-methylzymosterol + NADPH + oxygen ⇌ NADP(+) + zymosterol intermediate 1a  (cell)

10. C-4 methyl sterol oxidase
   NADPH + oxygen + zymosterol intermediate 1a ⇌ NADP(+) + zymosterol intermediate 1b  (cell)

11. C-4 methyl sterol oxidase
   NADPH + oxygen + zymosterol intermediate 1b ⇌ NADP(+) + zymosterol intermediate 1c  (cell)

12. C-5 sterol desaturase
   episterol + NADPH + oxygen ⇌ ergosta-5,7,24(28)-trien-3beta-ol + NADP(+)  (cell)

13. ceramide-1 hydroxylase (24C)
   ceramide-1 (C24) + NADPH + oxygen ⇌ ceramide-2 (C24) + NADP(+)  (cell)

14. ceramide-3 synthase (24C)
   ceramide-2 (C24) + NADPH + oxygen ⇌ ceramide-3 (C24) + NADP(+)  (cell)

15. ceramide-4 synthase (24C)
   ceramide-3 (C24) + NADPH + oxygen ⇌ ceramide-4 (C24) + NADP(+)  (cell)

16. IPC synthase
   1-phosphatidyl-1D-myo-inositol + ceramide-4 (C24) ⇌ diglyceride + inositol-P-ceramide D (C24)  (cell)

17. diacylglycerol acyltransferase
   CoA + triglyceride ⇌ acyl-CoA + diglyceride  (cell)

18. diacylglycerol pyrophosphate phosphatase
   phosphatidate ⇌ diglyceride + phosphate  (cell)

19. triacylglycerol lipase
   diglyceride + 4.33333 (S)-3-methyl-2-oxopentanoate ⇌ triglyceride  (cell)

20. fatty acid synthase (n-C12:0)
   decanoate + malonyl-CoA + 2 NADPH ⇌ CO2 + CoA + laurate + 2 NADP(+)  (cell)

21. fatty acid synthase (n-C14:0)
   laurate + malonyl-CoA + 2 NADPH ⇌ CO2 + CoA + myristate + 2 NADP(+)  (cell)

22. fatty acid synthase (n-C16:0)
   malonyl-CoA + myristate + 2 NADPH ⇌ CO2 + CoA + 2 NADP(+) + palmitate  (cell)

23. fatty acid synthase (n-C18:0)
   malonyl-CoA + 2 NADPH + palmitate ⇌ CO2 + CoA + 2 NADP(+) + stearate  (cell)

24. fatty acid synthase (n-C24:0), lumped reaction
   3 malonyl-CoA + 6 NADPH + stearate ⇌ 3 CO2 + 3 CoA + lignoceric acid + 6 NADP(+)  (cell)

25. dihydroceramidase
   lignoceric acid + sphinganine ⇌ ceramide-1 (C24)  (cell)

26. phytoceramidase
   lignoceric acid + phytosphingosine ⇌ ceramide-2 (C24)  (cell)

27. fatty acyl-CoA synthase (n-C10:0CoA)
   malonyl-CoA + 2 NADPH + octanoyl-CoA ⇌ CO2 + CoA + decanoyl-CoA + 2 NADP(+)  (cell)

28. fatty-acid--CoA ligase (decanoate)
   AMP + decanoyl-CoA + diphosphate ⇌ ATP + CoA + decanoate  (cell)

29. fatty-acyl-CoA synthase (n-C12:0CoA)
   decanoyl-CoA + malonyl-CoA + 2 NADPH ⇌ CO2 + CoA + lauroyl-CoA + 2 NADP(+)  (cell)

30. fatty-acid--CoA ligase (dodecanoate)
   AMP + diphosphate + lauroyl-CoA ⇌ ATP + CoA + laurate  (cell)

31. fatty-acyl-CoA synthase (n-C14:0CoA)
   lauroyl-CoA + malonyl-CoA + 2 NADPH ⇌ CO2 + CoA + myristoyl-CoA + 2 NADP(+)  (cell)

32. fatty-acyl-CoA synthase (n-C16:0CoA)
   malonyl-CoA + myristoyl-CoA + 2 NADPH ⇌ CO2 + CoA + 2 NADP(+) + palmitoyl-CoA  (cell)

33. fatty acyl-CoA synthase (n-C8:0CoA), lumped reaction
   acetyl-CoA + 3 malonyl-CoA + 6 NADPH ⇌ 3 CO2 + 3 CoA + 6 NADP(+) + octanoyl-CoA  (cell)

34. fatty-acyl-CoA synthase (n-C18:0CoA)
   malonyl-CoA + 2 NADPH + palmitoyl-CoA ⇌ CO2 + CoA + 2 NADP(+) + stearoyl-CoA  (cell)

35. glutamate dehydrogenase (NADP)
   2-oxoglutarate + ammonium + NADPH ⇌ L-glutamate + NADP(+)  (cell)

36. 1-pyrroline-5-carboxylate dehydrogenase
   L-glutamate + NADH ⇌ 1-pyrroline-5-carboxylate + NAD  (cell)

37. pyrroline-5-carboxylate reductase
   1-pyrroline-5-carboxylate + NADPH ⇌ L-proline + NADP(+)  (cell)

38. ketol-acid reductoisomerase (2-aceto-2-hydroxybutanoate)
   (S)-2-acetyl-2-hydroxybutanoate + NADPH ⇌ (2R,3R)-2,3-dihydroxy-3-methylpentanoate + NADP(+)  (cell)

39. L-aminoadipate-semialdehyde dehydrogenase (NADPH)
   L-2-aminoadipate + NADPH ⇌ L-allysine + NADP(+)  (cell)

40. squalene synthase
   2 farnesyl diphosphate + NADPH ⇌ 2 diphosphate + NADP(+) + squalene  (cell)

41. sulfite reductase (NADPH2)
   3 NADPH + sulphite ⇌ hydrogen sulfide + 3 NADP(+)  (cell)

42. squalene epoxidase (NAD)
   NADH + oxygen + squalene ⇌ (S)-2,3-epoxysqualene + NAD  (cell)

43. glutamate dehydrogenase (NAD)
   2-oxoglutarate + ammonium + NADH ⇌ L-glutamate + NAD  (cell)

44. glutamine synthetase
   ammonium + ATP + L-glutamate ⇌ ADP + L-glutamine + phosphate  (cell)

45. ornithine transacetylase
   L-glutamate + N(2)-acetyl-L-ornithine ⇌ N-acetyl-L-glutamate + ornithine  (cell)

46. ornithine carbamoyltransferase
   carbamoyl phosphate + ornithine ⇌ L-citrulline + phosphate  (cell)

47. fatty-acid--CoA ligase (octadecanoate)
   AMP + diphosphate + stearoyl-CoA ⇌ ATP + CoA + stearate  (cell)

48. acetyl-CoA hydrolase
   acetate + CoA ⇌ acetyl-CoA  (cell)

49. acetyl-CoA C-acetyltransferase
   2 acetyl-CoA ⇌ acetoacetyl-CoA + CoA  (cell)

50. citrate synthase
   acetyl-CoA + oxaloacetate ⇌ citrate + CoA  (cell)

51. pyruvate dehydrogenase
   CoA + NAD + pyruvate ⇌ acetyl-CoA + CO2 + NADH  (cell)

52. alpha,alpha-trehalose-phosphate synthase (UDP-forming)
   D-glucose 6-phosphate + UDP-D-glucose ⇌ alpha,alpha-trehalose 6-phosphate + UDP  (cell)

53. C-3 sterol dehydrogenase (4-methylzymosterol)
   4beta-methylzymosterol-4alpha-carboxylic acid + NAD ⇌ 3-dehydro-4-methylzymosterol + CO2 + NADH  (cell)

54. CTP synthase (NH3)
   ammonium + ATP + UTP ⇌ ADP + CTP + phosphate  (cell)

55. mevalonate kinase (ctp)
   (R)-mevalonate + CTP ⇌ (R)-5-phosphomevalonic acid + CDP  (cell)

56. cystathionine g-lyase
   L-cystathionine ⇌ 2-oxobutanoate + ammonium + L-cysteine  (cell)

57. dihydoorotic acid dehydrogenase
   (S)-dihydroorotate + oxygen ⇌ hydrogen peroxide + orotate  (cell)

58. dolichyl-phosphate-mannose--protein mannosyltransferase
   dolichyl D-mannosyl phosphate ⇌ dolichyl phosphate + mannan  (cell)

59. fructose-bisphosphate aldolase
   D-fructose 1,6-bisphosphate ⇌ dihydroxyacetone phosphate + glyceraldehyde 3-phosphate  (cell)

60. triose-phosphate isomerase
   dihydroxyacetone phosphate ⇌ glyceraldehyde 3-phosphate  (cell)

61. glyceraldehyde-3-phosphate dehydrogenase
   glyceraldehyde 3-phosphate + NAD + phosphate ⇌ 1,3-bisphospho-D-glycerate + NADH  (cell)

62. transaldolase
   D-erythrose 4-phosphate + D-fructose 6-phosphate ⇌ glyceraldehyde 3-phosphate + sedoheptulose 7-phosphate  (cell)

63. transketolase 1
   glyceraldehyde 3-phosphate + sedoheptulose 7-phosphate ⇌ D-xylulose 5-phosphate + ribose-5-phosphate  (cell)

64. transketolase 2
   D-fructose 6-phosphate + glyceraldehyde 3-phosphate ⇌ D-erythrose 4-phosphate + D-xylulose 5-phosphate  (cell)

65. phosphoribosylpyrophosphate synthetase
   ATP + ribose-5-phosphate ⇌ AMP + PRPP  (cell)

66. ribose-5-phosphate isomerase
   D-ribulose 5-phosphate ⇌ ribose-5-phosphate  (cell)

67. tryptophan synthase (indoleglycerol phosphate)
   1-C-(indol-3-yl)glycerol 3-phosphate + L-serine ⇌ glyceraldehyde 3-phosphate + L-tryptophan  (cell)

68. glucose-6-phosphate isomerase
   D-glucose 6-phosphate ⇌ D-fructose 6-phosphate  (cell)

69. mannose-6-phosphate isomerase
   D-fructose 6-phosphate ⇌ D-mannose 6-phosphate  (cell)

70. glycine cleavage system
   L-glycine + NAD + THF ⇌ 5,10-methylenetetrahydrofolate + ammonium + CO2 + NADH  (cell)

71. glycogen (starch) synthase
   UDP-D-glucose ⇌ glycogen + UDP  (cell)

72. guanylate kinase (GMP:dATP)
   dATP + GMP ⇌ dADP + GDP  (cell)

73. deoxyadenylate kinase
   ADP + dADP ⇌ ATP + dAMP  (cell)

74. histidinol dehydrogenase
   L-histidinol + 2 NAD ⇌ L-histidine + 2 NADH  (cell)

75. homoisocitrate dehydrogenase
   homoisocitrate + NAD ⇌ 2-oxoadipic acid + NADH + CO2  (cell)

76. hydrogen peroxide reductase (thioredoxin)
   hydrogen peroxide + TRX1 ⇌ TRX1 disulphide  (cell)

77. phosphoadenylyl-sulfate reductase (thioredoxin)
   3'-phospho-5'-adenylyl sulfate + TRX1 ⇌ adenosine 3',5'-bismonophosphate + sulphite + TRX1 disulphide  (cell)

78. 3',5'-bisphosphate nucleotidase
   adenosine 3',5'-bismonophosphate ⇌ AMP + phosphate  (cell)

79. inorganic diphosphatase
   diphosphate ⇌ 2 phosphate  (cell)

80. myo-inositol-1-phosphate synthase
   D-glucose 6-phosphate ⇌ 1D-myo-inositol 1-phosphate  (cell)

81. NADH dehydrogenase, cytosolic/mitochondrial
   NADH + ubiquinone-6 ⇌ NAD + ubiquinol-6  (cell)

82. steryl ester hydrolase
   ergosterol + 3 (S)-3-methyl-2-oxopentanoate ⇌ ergosterol ester  (cell)

83. bicarbonate formation
   CO2 ⇌ bicarbonate  (cell)

84. cytidylate kinase (dCMP)
   ADP + dCDP ⇌ ATP + dCMP  (cell)

85. dCMP deaminase
   dCMP ⇌ ammonium + dUMP  (cell)

86. ferrocytochrome-c:oxygen oxidoreductase
   4 ferrocytochrome c + oxygen ⇌ 4 ferricytochrome c  (cell)

87. ferrocytochrome-c:oxygen oxidoreductase
   2 ferricytochrome c + ubiquinol-6 ⇌ 2 ferrocytochrome c + ubiquinone-6  (cell)